dTDP-L-4-oxovancosamine (cpd09091) in ModelSEED biochemistry

formula C17H26N3O13P2, charge -1, mass 542.0; SMILES Cc1cn([C@H]2C[C@H](O)[C@@H](COP(=O)([O-])OP(=O)([O-])O[C@@H]3C[C@](C)([NH3+])C(=O)[C@H](C)O3)O2)c(=O)[nH]c1=O; InChIKey LXNLHPYBLNFMEH-VRLCQRPESA-M

Synonyms: dTDP-(2S,4S,6S)-4-amino-2,4-dimethyloxan-3-one; dTDP-2,3,6-trideoxy-3-C-methyl-3-amino-4-dehydro-alpha-D-gulose

KEGG C12320; MetaCyc CPD-16423

Formed in:
- dTDP-3-amino-2,3,6-trideoxy-C-methyl-D-erythro-hexopyranos-4-ulose <=> dTDP-L-4-oxovancosamine (rxn04477)
- dTDP-L-vancosamine => 2 H+ + dTDP-L-4-oxovancosamine (rxn04479)
Consumed in:
- NADPH + H+ + dTDP-L-4-oxovancosamine <=> NADP + dTDP-L-epivancosamine (rxn04478)